hsa-miR-642b-5p
Homo sapiens, DIANA-TarBase

Experimentally supported targets (32):
- ABL2 (ABL proto-oncogene 2, non-receptor tyrosine kinase)
- ACBD3 (acyl-CoA binding domain containing 3)
- AP3M1 (adaptor related protein complex 3 subunit mu 1)
- APH1A (aph-1A gamma-secretase subunit)
- ARAP2 (ArfGAP with RhoGAP domain, ankyrin repeat and PH domain 2)
- BMF (Bcl2 modifying factor)
- BTG2 (BTG anti-proliferation factor 2)
- CC2D1B (coiled-coil and C2 domain containing 1B)
- CDCP1 (CUB domain containing protein 1)
- CLCN4 (Cl-/H+ antiporter 4)
- CTNND1 (catenin delta 1)
- DNAJC11 (DnaJ heat shock protein family (Hsp40) member C11)
- EIF3F (eukaryotic translation initiation factor 3 subunit F)
- EIF4B (eukaryotic translation initiation factor 4B)
- GK5 (glycerol kinase 5)
- IGDCC4 (immunoglobulin superfamily DCC subclass member 4)
- IL10RA (interleukin 10 receptor subunit alpha)
- JAG1 (jagged canonical Notch ligand 1)
- MICU1 (mitochondrial calcium uptake 1)
- NFAT5 (nuclear factor of activated T cells 5)
- NIN (ninein)
- NIPAL3 (NIPA like domain containing 3)
- NUCLEOLIN (nucleolin multifunctional protein)
- PEG10 (paternally expressed 10)
- SLC12A8 (solute carrier family 12 member 8)
- SLC39A9 (solute carrier family 39 member 9)
- SLC4A4 (solute carrier family 4 member 4)
- SON (SON DNA and RNA binding protein)
- SYNGAP1 (synaptic Ras GTPase activating protein 1)
- SYVN1 (synoviolin 1)
- VEGFA (vascular endothelial growth factor A)
- WDR83OS (WD repeat domain 83 opposite strand)
